# Haplophytine
KEGG compound C09208

## Properties
  Formula: C37H40N4O7
  Exact mass: 652.2897
  Mol weight: 652.73

## Cross-references
  CAS: 16625-20-0
  PubChem: 11399
  ChEBI: 5619
  KNApSAcK: C00028334
  J-GLOBAL: J16.039C
